Inhibition of T cell receptor signaling by LAG3 following binding to MHC class II and ubiquitination by CBLB (Human).
GO-CAM causal activity model. Organism: Homo sapiens.
Gene products: CBLB, CD247, CD3D, CD3E, CD3G, CD4, LAG3, LCK, TRAC, TRB, ZAP70

Activities:
1. receptor ligand activity, enabled by MHC class II protein complex [PMID 40101708, PMID 40592325]
   input: LAG3 [PMID 40101708]
   occurs in: plasma membrane (part of professional antigen presenting cell) [PMID 18305173]
   part of: negative regulation of T cell activation [PMID 40101708]
   provides input for step 2 (CBLB ubiquitin protein ligase activity) [PMID 21502329]

2. ubiquitin protein ligase activity, enabled by CBLB [PMID 40101708]
   input: LAG3 [PMID 40101708]
   occurs in: plasma membrane (part of CD4-positive, alpha-beta T cell) [PMID 40101708]
   part of: protein K63-linked ubiquitination (part of protein stabilization (part of negative regulation of T cell receptor signaling pathway)) [PMID 40101708]
   directly positively regulates (+) step 3 (LAG3 transmembrane signaling receptor activity) [PMID 40101708]

3. transmembrane signaling receptor activity, enabled by LAG3 [PMID 40101708, PMID 40592325]
   input: CD3E [PMID 40592325]
   occurs in: plasma membrane (part of CD4-positive, alpha-beta T cell) [PMID 35761082]
   part of: negative regulation of T cell receptor signaling pathway (part of negative regulation of T cell activation) [PMID 40101708, PMID 40592325]
   directly negatively regulates (-) step 8 (CD3E protein-macromolecule adaptor activity) [PMID 40101708, PMID 40592325]

4. peptide antigen binding, enabled by MHC class II protein complex [PMID 21502329]
   occurs in: plasma membrane (part of professional antigen presenting cell) [PMID 18305173]
   part of: antigen processing and presentation of exogenous peptide antigen via MHC class II [PMID 32341563]
   directly positively regulates (+) step 5 (alpha-beta T cell receptor complex MHC class II receptor activity) [PMID 21502329]

5. MHC class II receptor activity, enabled by alpha-beta T cell receptor complex (made of CD247, CD3D, CD3E, CD3G, TRAC, TRB) [PMID 1323144]
   occurs in: plasma membrane (part of T cell) [PMID 11390434]
   part of: T cell receptor signaling pathway [PMID 1323144]
   directly positively regulates (+) step 6 (CD4 coreceptor activity) [PMID 1323144]

6. coreceptor activity, enabled by CD4 [PMID 2823150]
   input: LCK [PMID 12517957]
   occurs in: plasma membrane (part of CD4-positive, alpha-beta T cell) [PMID 19333378, PMID 2823150]
   part of: T cell receptor signaling pathway [PMID 2823150]
   directly positively regulates (+) step 7 (LCK protein tyrosine kinase activity) [PMID 2823150]

7. protein tyrosine kinase activity, enabled by LCK [PMID 2470098]
   input: CD3E [PMID 2470098]
   occurs in: plasma membrane (part of CD4-positive, alpha-beta T cell) [PMID 12218089]
   part of: T cell receptor signaling pathway [PMID 2470098]
   directly positively regulates (+) step 8 (CD3E protein-macromolecule adaptor activity) [PMID 2470098]

8. protein-macromolecule adaptor activity, enabled by CD3E [PMID 40592325]
   input: ZAP70 [PMID 40592325]
   occurs in: plasma membrane (part of CD4-positive, alpha-beta T cell) [PMID 38614099]
   part of: T cell receptor signaling pathway [PMID 11368773, PMID 38614099]
   directly positively regulates (+) step 9 (ZAP70 non-membrane spanning protein tyrosine kinase activity) [GO_REF:0000024]

9. non-membrane spanning protein tyrosine kinase activity, enabled by ZAP70 [PMID 12447358]
   occurs in: plasma membrane (part of CD4-positive, alpha-beta T cell) [PMID 9813084]
   part of: T cell receptor signaling pathway [PMID 11368773, PMID 25907557]